# 23S rRNA (uracil1939-C5)-methyltransferase
KEGG ortholog K03215
Symbol: rumA
EC: 2.1.1.190

## Functional classification
- KEGG Orthology (KO) > Brite Hierarchies > Protein families: genetic information processing > Ribosome biogenesis
- Enzymes > 2. Transferases > 2.1  Transferring one-carbon groups > 2.1.1  Methyltransferases > 2.1.1.190  23S rRNA (uracil1939-C5)-methyltransferase
- Ribosome biogenesis > Prokaryotic type > rRNA modification factors > 23S rRNA modification factors

## Genes in model organisms
- Escherichia coli K-12 MG1655: rlmD
- Bacillus subtilis subsp. subtilis 168: yefA, yfjO
- Pseudomonas aeruginosa PAO1: ygcA
- Synechocystis sp. PCC 6803: sll1967

## Cross-references
- COG: COG2265
- GO: 0070041

## References
- Agarwalla S et al. Redox reactions of the iron-sulfur cluster in a ribosomal RNA methyltransferase, RumA: optical and EPR studies. J Biol Chem 279:34123-9 (2004) doi:10.1074/jbc.M405702200
